Equation: a 1-O-alkyl-2-acetyl-sn-glycerol + CDP-choline = a 1-O-alkyl-2-acetyl-sn-glycero-3-phosphocholine + CMP + H(+)
Left side:
- a 1-O-alkyl-2-acetyl-sn-glycerol [1-alkyl-2-acetyl-sn-glycerol]: CHEBI:16291; formula C5H9O4R, charge 0; SMILES *OC[C@H](CO)OC(C)=O
- CDP-choline [CDP-choline(1−)]: CHEBI:58779; formula C14H25N4O11P2, charge -1; SMILES C[N+](C)(C)CCOP(=O)([O-])OP(=O)([O-])OC[C@H]1O[C@@H](n2ccc(N)nc2=O)[C@H](O)[C@@H]1O
Right side:
- a 1-O-alkyl-2-acetyl-sn-glycero-3-phosphocholine [2-acetyl-1-alkyl-sn-glycero-3-phosphocholine]: CHEBI:36707; formula C10H21NO7PR, charge 0; SMILES *OC[C@H](COP(=O)([O-])OCC[N+](C)(C)C)OC(C)=O
- CMP [cytidine 5'-monophosphate(2−)]: CHEBI:60377; formula C9H12N3O8P, charge -2; SMILES Nc1ccn([C@@H]2O[C@H](COP(=O)([O-])[O-])[C@@H](O)[C@H]2O)c(=O)n1
- H(+) [hydron]: CHEBI:15378; formula H, charge 1; SMILES [H+]
Reaction SMILES (left to right): *OC[C@H](CO)OC(C)=O.C[N+](C)(C)CCOP(=O)([O-])OP(=O)([O-])OC[C@H]1O[C@@H](N2C=CC(N)=NC2=O)[C@H](O)[C@@H]1O>>*OC[C@H](COP(=O)([O-])OCC[N+](C)(C)C)OC(C)=O.NC1=NC(=O)N([C@@H]2O[C@H](COP(=O)([O-])[O-])[C@@H](O)[C@H]2O)C=C1.[H+]
Status: approved, chemically balanced.

Enzyme classification: EC 2.7.8.2, diacylglycerol cholinephosphotransferase
Cross-references: KEGG R04321
Rhea entry RHEA:36183.
